Organism: Homo sapiens
Source: PanglaoDB, cell type

Members (24):
CD44, CXCR4, EGR1, GATA3, GZMB, I7HJS4, IL12RB1, IL12RB2, IL17RA, IL2RB, ITGB2, KLRB1, MAP3K8, NCAM1, NR4A1, PRF1, RORA, S1PR1, SLAMF7, STYK1, TBX21, TCF7, TNFRSF8, ZBTB16

Category: Natural killer T cells